A KEGG ortholog group

Pathways
  Ribosome biogenesis in eukaryotes (map03008)

Functional classification
  KEGG Orthology (KO) > Brite Hierarchies > Protein families: genetic information processing > Ribosome biogenesis
  Ribosome biogenesis > Eukaryotic type > Pre-60S particles > RNases

This ortholog is RNA exonuclease.
KEGG ortholog K14570
Symbol: REX1, REXO1, REXO5, RNH70
EC: 3.1.-.-

Genes in model organisms
  Homo sapiens (human): REXO1L7P, 101929601, 101929627, REXO1L1P, REXO1, REXO5
  Mus musculus (house mouse): Rexo5, Rexo1
  Drosophila melanogaster (fruit fly): CG12877, prage, Rexo5
  Caenorhabditis elegans (nematode): C05C8.5, pqe-1, Y56A3A.33
  Saccharomyces cerevisiae (budding yeast): RNH70, REX3
  Arabidopsis thaliana (thale cress): AT3G50090, SDN1, SDN2, AT5G25800, SDN3
  Rattus norvegicus (rat): Rexo1l1-ps1, Rexo5, Rexo1
  Danio rerio (zebrafish): rexo1
  Schizosaccharomyces pombe (fission yeast): rex3, rex1
  Oryza sativa japonica (Japanese rice): 4337228, 9269093

References
  van Hoof A et al. Three conserved members of the RNase D family have unique and overlapping functions in the processing of 5S, 5.8S, U4, U5, RNase MRP and RNase P RNAs in yeast. EMBO J 19:1357-65 (2000) doi:10.1093/emboj/19.6.1357
  Gerstberger S et al. The Conserved RNA Exonuclease Rexo5 Is Required for 3' End Maturation of 28S rRNA, 5S rRNA, and snoRNAs. Cell Rep 21:758-772 (2017) doi:10.1016/j.celrep.2017.09.067
  Tamura K et al. Identification of EloA-BP1, a novel Elongin A binding protein with an exonuclease homology domain. Biochem Biophys Res Commun 309:189-95 (2003) doi:10.1016/s0006-291x(03)01556-0
